Relations of Homo sapiens ELP2 in Comparative Toxicogenomics Database, through Pathway Commons
Pathway Commons computed the links between genes from records about chemicals. Many just mean that two genes share a chemical or a treatment in the cited papers.

ELP2 has its state changed by OGA.
ELP2 is affected by 2,3,7,8-tetrachlorodibenzodioxine [PMID 21570461, 22298810]; 2-methylcholine [PMID 21179406]; Resveratrol [PMID 23557933]; all-trans-retinoic acid [PMID 33167477]; benzene [PMID 19162166]; bisphenol A [PMID 31601247, 37567409]; carbamazepine [PMID 25979313]; cyclosporin A [PMID 20106945, 25562108]; dicrotophos [PMID 28302478]; doxorubicin [PMID 29803840]; enzyme inhibitor [PMID 23301498]; ethyl methanesulfonate [PMID 23649840]; hydroquinone [PMID 31256213]; ivermectin [PMID 32959892]; methyl methanesulfonate [PMID 23649840]; methylmercury chloride [PMID 28001369]; methylparaben [PMID 31745603]; ozone [PMID 35430440]; paracetamol [PMID 21420995]; potassium dichromate [PMID 23718831]; rotenone [PMID 29955902]; sunitinib [PMID 31533062]; valproic acid [PMID 17292431, 23179753, 25979313].